Foxo4 (MGI:MGI:1891915)
Organism: Mus musculus
Type: Gene Ontology causal activity model

Annotated activities:
- Foxo4 acts causally upstream of or within mitotic G2 DNA damage checkpoint signaling [PMID 12048180]
- Foxo4 acts causally upstream of or within positive regulation of DNA-templated transcription [PMID 12048180]
- Foxo4 acts causally upstream of or within negative regulation of cell population proliferation [PMID 12048180]
- Foxo4 has sequence-specific DNA binding [PMID 11353388]